Possible Homo sapiens genes, matched automatically to the figure's text: ERAL1, TP53, DRAM1

Caption: Figure 8. Autophagy induction pathway under the inhibition of mitochondrial protein synthesis.
Paper: Autophagy is induced through the ROS-TP53-DRAM1 pathway in response to mitochondrial protein synthesis inhibition. Xiaolei Xie, et al. Autophagy. 2012 Jul 1;8(7):1071-1084. PMC3429544, F8
Pathway figure: Autophagy is induced through the ROS-TP53-DRAM1 pathway in response to mitochondrial protein synthesis inhibition
